# Autographiviridae SAM-dependent methyltransferase
KEGG ortholog K27736

[Functional classification]
- KEGG Orthology (KO) > Not Included in Pathway or Brite > Unclassified: genetic information processing > Viral proteins
